Digestion and absorption

Organism: Homo sapiens
Source: Reactome R-HSA-8963743

Child pathways:
- Digestion
- Intestinal absorption

Fats, carbohydrates, and proteins are broken down to small molecules - fatty acids, cholesterol, and glycerol, monosaccharides, and amino acids - within the lumen of the gastrointestinal tract and absorbed into the body principally through enterocytes in the small intestine. Some of the hydrolases that catalyze these reactions are secreted into the gastrointestinal tract; others are associated with the luminal surfaces of enterocytes. Movement of the final products of digestion out of the intestinal lumen is mediated by arrays of transporters associated with the lumenal and basolateral surfaces of enterocytes (Yamada 2015).

Participating genes (sub-pathways included) (28): ALPI, AMY1A, AMY1B, AMY1C, AMY2A, AMY2B, CEL, CHIA, CHIT1, CLPS, GUCA2A, GUCA2B, GUCY2C, LCT, LIPF, MGAM, NPC1L1, PIR, PNLIP, PNLIPRP1, PNLIPRP2, PNLIPRP3, RSC1A1, SI, SLC2A2, SLC2A5, SLC5A1, TREH